Variant: KIF5C mutation
KEGG variant 3800v1, Homo sapiens
Type: Loss of function
Gene: KIF5C  kinesin heavy chain isoform 5C

Variations:
  mutations; OmimVar: 604593

Networks:
  Cytoskeleton in neurons (nt06541)

Diseases:
  Complex cortical dysplasia with other brain malformations (H01881)

References:
  Poirier K et al. Mutations in TUBG1, DYNC1H1, KIF5C and KIF2A cause malformations of cortical development and microcephaly. Nat Genet 45:639-47 (2013) doi:10.1038/ng.2613
